KDM4B (lysine (K)-specific demethylase 4B)
Signalling relations curated in SPIKE. Organism: Homo sapiens.

Member of: KDM4 (family)
Downstream: KDM4B inhibits (-) H3 by demethylation, acting on H3C7 [Allis 2007, PMID 18022353]
Downstream: KDM4B activates (+) the regulation of H3K36-unmet by H3K36-met by demethylation, acting on H3K36-met [Whetstine 2006, PMID 16603238]
Downstream: KDM4B activates (+) the regulation of H3K9-unmet by H3K9-met by demethylation, acting on H3K9-met [Whetstine 2006, PMID 16603238]
Interacts with: MED10 (Y2H) [PMID 16169070, 17145710]